Organism: Saccharopolyspora erythraea (strain ATCC 11635 / DSM 40517 / JCM 4748 / NBRC 13426 / NCIMB 8594 / NRRL 2338)

Sub-pathway: (S)-dihydroorotate from bicarbonate
Step 2 of 3: Aspartate carbamoyltransferase catalytic subunit, gene pyrB (SACE_2079), UniProt A4FBG1, EC 2.1.3.2
  carbamoyl phosphate + L-aspartate = N-carbamoyl-L-aspartate + phosphate + H(+) [RHEA:20013]
  Function: Catalyzes the condensation of carbamoyl phosphate and aspartate to form carbamoyl aspartate and inorganic phosphate, the committed step in the de novo pyrimidine nucleotide biosynthesis pathway.
  Evidence for the pathway: by sequence model

Pathway: UMP biosynthesis via de novo pathway (pyrimidine metabolism) in Saccharopolyspora erythraea (strain ATCC 11635 / DSM 40517 / JCM 4748 / NBRC 13426 / NCIMB 8594 / NRRL 2338).
